PNN: pathway-derived functional interactions
Reactome functional interaction network. Organism: Homo sapiens.

- PNN acts on [catalysis, same complex, shared input] AQR, BCAS2, BUD31, C9ORF78, CACTIN, CASC3, CCDC12, CDC5L, CRNKL1, CTNNBL1, CWC15, CWC22, CWC25, CWC27, DDX41, DHX16, DHX35, DHX38, DHX8, EIF4A3, FAM32A, FAM50A, GPATCH1, GPKOW, HSPA8, ISY1, LENG1, MAGOH, MAGOHB, NKAP, NSRP1, PLRG1, PPIE, PPIG, PPIL1, PPIL2, PPIL3, PPIL4, PPWD1, PRCC, PRKRIP1, PRPF18, PRPF19, RBM22, RBM8A, RNF113A, SDE2, SLU7, SNW1, STEEP1, SYF2, UPF3B, WDR70, XAB2, YJU2, ZNF830.
- PNN acts on [catalysis, shared input] CWF19L2, GCFC2, TFIP11.
- PNN acts on and is acted on by [catalysis, same complex, shared input] DHX15, PQBP1, WBP11.
- PNN is acted on by [catalysis, same complex, shared input] ALYREF, CDC40, CHERP, DDX23, DDX39B, DDX42, DDX46, DDX5, DHX9, EFTUD2, FUS, GTF2F1, GTF2F2, HNRNPA1, HNRNPA2B1, HNRNPA3, HNRNPC, HNRNPD, HNRNPF, HNRNPH1, HNRNPH2, HNRNPK, HNRNPL, HNRNPM, HNRNPR, HNRNPU, IK, MTREX, NCBP1, NCBP2, PCBP1, PCBP2, PHF5A, POLR2A, POLR2B, POLR2C, POLR2D, POLR2E, POLR2F, POLR2G, POLR2H, POLR2I, POLR2J, POLR2K, POLR2L, PRPF6, PRPF8, PTBP1, PUF60, RBM10, RBM17, RBMX, SF3A1, SF3A2, SF3A3, SF3B1, SF3B2, SF3B3, SF3B4, SF3B5, SF3B6, SMNDC1, SMU1, SNRNP200, SNRNP40, SNRPA1, SNRPB, SNRPB2, SNRPD1, SNRPD2, SNRPD3, SNRPE, SNRPF, SNRPG, SNRPN, SRRM1, SRRM2, SRRT, SRSF1, SRSF10, SRSF11, SRSF12, SRSF2, SRSF3, SRSF4, SRSF5, SRSF6, SRSF7, SRSF8, SRSF9, TCERG1, TRA2B, TXNL4A, U2AF1, U2AF1L4, U2AF2, U2SURP, YBX1.
- PNN is acted on by [catalysis, shared input] LSM2, LSM3, LSM4, LSM5, LSM6, LSM7, LSM8, PPIH, PRP4K, PRPF3, PRPF31, PRPF4, PRPF40A, RBM25, RBM39, RBM42, RBM5, SART1, SNRNP27, SNRNP70, SNRPA, SNRPC, SNU13, USP39.
- PNN is acted on by [expression control] HSF1, PPARGC1A.
- PNN is functionally linked, without direction, to [same complex, shared input] BUD13, MFAP1, PRPF38A, RBMX2, SNIP1, UBL5, WBP4, ZMAT2.
- PNN is functionally linked, without direction, to [same complex] RNPS1, SAP18.